Drug: Tapentadol hydrochloride (JAN)
KEGG drug D10199
Also called: Nucynta (TN)

Properties
* Formula: C14H23NO. HCl
* Exact mass: 257.1546
* Mol weight: 257.80

Efficacy
* Analgesic, Opioid receptor agonist, Noradrenaline reuptake inhibitor

Diseases
* Diabetic peripheral neuropathy (DPN)

Targets
* OPRM1
* SLC6A2 (NAT1)

Pathways of the targets
* Neuroactive ligand-receptor interaction (hsa04080)
* Synaptic vesicle cycle (hsa04721)

Metabolism
* Enzyme: UGT

Class
* Neuropsychiatric agent
* DG01564  Opioid receptor agonist
* DG01563  mu-Opioid receptor agonist
* Analgesic
* DG01984  Opioid analgesics
* Metabolizing enzyme substrate
* DG02924  UGT substrate

Classification
* Anatomical Therapeutic Chemical (ATC) classification > N NERVOUS SYSTEM > N02 ANALGESICS > N02A OPIOIDS > N02AX Other opioids > N02AX06 Tapentadol
* USP drug classification > Analgesics > Opioid Analgesics, Long-acting > Tapentadol
* USP drug classification > Analgesics > Opioid Analgesics, Short-acting > Tapentadol
* Drug groups > Neuropsychiatric agent > DG01564  Opioid receptor agonist > DG01563  mu-Opioid receptor agonist > DG00826  Tapentadol
* Drug groups > Analgesic > DG01984  Opioid analgesics > DG00826  Tapentadol
* Drug groups > Metabolizing enzyme substrate > DG02924  UGT substrate > DG00826  Tapentadol
* Target-based classification of drugs > G Protein-coupled receptors > Rhodopsin family > Opioid > OPRM1
* Target-based classification of drugs > Transporters > Solute carrier family > SLC6 > SLC6A2 (NAT1)
* New drug approvals in the USA [br08319.html] > New molecular entities and new therapeutic biological products
* New drug approvals in Japan [br08318.html] > Drugs with new active ingredients
* New drug approvals in the USA, Europe and Japan [br08328.html] > Approval dates by FDA, EMA and PMDA
* Drug metabolizing enzymes and transporters [br08309.html] > Drug metabolizing enzymes

Comment
* ATC code: N02AX06
* Chemical structure group: DG00826
* Product (DG00826): D10199<US>

Cross-references
* CAS: 175591-09-0
* PubChem: 163312232
